Pathway figure: Cell-intrinsic mechanisms of HPV immune modulation
Paper: Tumor Immunity and Immunotherapy for HPV-related cancers. Achraf Shamseddine, et al. Cancer Discov. ;11(8):1896-1912. PMC8338882, F1

Caption: Infection by HPV and expression of HPV proteins E5, E6, and E7 can lead to immune suppression, evasion, and resistance. HPV E7 has been shown to downregulate the cGAS STING pathway, an important innate response pathway to viral DNA that induces the expression of type I IFN genes, by directly inhibiting STING (left). HPV E6 can also dampen type I IFN gene expression by inhibiting the IFN regulatory factor IRF3. HPV E5 inhibits transport of MHC to the cell surface, which may be bound to either viral or tumor antigens, by alkalization of late endosomes. Finally, overexpression of E7 in a preclinical cervical cancer model has been shown to upregulate the PD-L1 immune checkpoint.
